MNXR130712: reaction in the MetaNetX namespace

Reaction: Unknown = deoxyhemoglobin + H2O
Not balanced or not checked.
Compounds:
- Unknown (MNXM1104963; sabiorkM:7)
- deoxyhemoglobin (MNXM4007; chebi:5656)
- H2O (WATER; mnx:WATER), H2O, charge 0, SMILES [H]O[H]
EC numbers: 3.4.22

The same reaction in each source database:
- SABIO-RK 11688: H2O + Hemoglobin = Unknown
